One subsystem of iCHOv1_DG44, a genome-scale metabolic model of Cricetulus griseus: 29 reactions and 5 genes.
The model file names no subsystems; reactions are grouped by the subsystem or pathway that their identifiers have in BiGG, VMH, KEGG or MetaCyc, so a group may be only a fragment of its pathway.

- 3alpha,7alpha-Dihydroxy-5beta-cholest-24-enoyl-CoA + H2O + NADP+ -> 3alpha,7alpha,12alpha,26-Tetrahydroxy-5beta-cholestane + H+ + NADPH in the peroxisome/glyoxysome. Hydroxysteroid (17-beta) dehydrogenase 4, encoded by Hsd17b4.
- NAD+ + 3alpha,7alpha,26-Trihydroxy-5beta-cholestane <-> H+ + NADH + 3alpha,7alpha-Dihydroxy-5beta-cholestan-26-al in the cytosol. Alcohol dehydrogenase Bile acid biosynthesis EC:1.1.1.1, encoded by LOC100767061.
- 5beta-cholestane-3alpha,7alpha,27-triol + NAD+ <-> H+ + NADH + 3alpha,7alpha-Dihydroxy-5beta-cholestan-26-al in the cytosol. RE1804, no gene assigned.
- H2O + NADP+ + 3alpha,7alpha-Dihydroxy-5beta-cholestan-26-al <-> 3alpha,7alpha-Dihydroxy-5beta-cholestanate + 2 H+ + NADPH in the cytosol. RE1807, no gene assigned.
- 20alpha-hydroxy cholesterol + NAD+ <-> H+ + NADH + 7alpha-Hydroxycholest-4-en-3-one in the mitochondria. Steroid Delta-Isomerase, encoded by 103163008 or LOC100770922.
- NAD+ + 27-Hydroxycholesterol <-> H+ + NADH + 7alpha-Hydroxycholest-4-en-3-one in the mitochondria. RE2814, no gene assigned.
- 2 NADP+ + 3alpha,7alpha-Dihydroxy-5beta-cholestane <-> 2 H+ + 2 NADPH + 7alpha-Hydroxycholest-4-en-3-one in the mitochondria. 3Alpha-Hydroxysteroid 3-Dehydrogenase (Si-Specific), no gene assigned.
- Choloyl-CoA(4-) + H2O -> Cholate c + CoA + H+ in the cytosol. Palmitoyl Coenzyme A Hydrolase, no gene assigned.
- H2O + Propanoyl-CoA -> CoA + H+ + Propionate (n-C3:0) in the mitochondria. Palmitoyl Coenzyme A Hydrolase, no gene assigned.
- Chenodeoxycholoyl coenzyme a + Glycine -> CoA + Chenodeoxyglycocholate in the peroxisome/glyoxysome. Bile acid Coenzyme A: amino acid N-acyltransferase, encoded by Baat.
- Choloyl-CoA(4-) + Glycine <-> CoA + Glycocholate in the cytosol. Choloyl-CoA:glycine N-choloyltransferase Bile acid biosynthesis / Taurine and hypotaurine metabolism EC:2.3.1.65, no gene assigned.
- Choloyl-CoA(4-) + Taurine <-> CoA + Taurocholic acid in the cytosol. Choloyl-CoA:glycine N-choloyltransferase Bile acid biosynthesis / Taurine and hypotaurine metabolism EC:2.3.1.65, no gene assigned.
- Chenodeoxycholate + ATP + CoA -> AMP + Chenodeoxycholoyl coenzyme a + Diphosphate in the endoplasmic reticulum. Chenodeoxycholate:CoA ligase (AMP-forming) Bile acid biosynthesis EC:6.2.1.7 (EC 6.2.1.3), no gene assigned.
- NADP+ + 25-Hydroxycholesterol <-> H+ + NADPH + 7alpha-Hydroxycholest-4-en-3-one in the endoplasmic reticulum. Cholest-5-ene-3beta,7alpha-diol:NAD+ 3-oxidoreductase Bile acid biosynthesis EC:1.1.1.181, no gene assigned.
- NAD+ + 27-Hydroxycholesterol <-> H+ + NADH + 7alpha-Hydroxycholest-4-en-3-one in the endoplasmic reticulum. RE2814, no gene assigned.
- 3alpha,7alpha,12alpha-Trihydroxy-5beta-cholestanoyl-CoA + O2 -> 3alpha,7alpha,12alpha-Trihydroxy-5beta-cholest-24-enoyl-CoA + Hydrogen peroxide in the peroxisome/glyoxysome. Acyl-Coenzyme A dehydrogenase family, member 9 Bile acid biosynthesis EC:1.3.3.6, no gene assigned.
- 3alpha,7alpha,12alpha-Trihydroxy-5beta-cholest-24-enoyl-CoA + H2O + NADP+ -> 3alpha,7alpha,12alpha-Trihydroxy-5beta-24-oxocholestanoyl-CoA + H+ + NADPH in the peroxisome/glyoxysome. Hydroxysteroid (17-beta) dehydrogenase 4, encoded by Hsd17b4.
- 3alpha,7alpha,12alpha-Trihydroxy-5beta-cholest-24-enoyl-CoA + H2O -> 3alpha,7alpha,12alpha,24-Tetrahydroxy-5beta-cholestanoyl-CoA in the peroxisome/glyoxysome. (24R,25R)-3alpha,7alpha,12alpha,24-tetrahydroxy-5beta-cholestanoyl- CoA hydro-lyase Bile acid biosynthesis EC:4.2.1.107, no gene assigned.
- 3alpha,7alpha,12alpha,24-Tetrahydroxy-5beta-cholestanoyl-CoA + NAD+ -> 3alpha,7alpha,12alpha-Trihydroxy-5beta-24-oxocholestanoyl-CoA + H+ + NADH in the peroxisome/glyoxysome. Hydroxysteroid (17-beta) dehydrogenase 4 Bile acid biosynthesis EC:1.1.1.35, encoded by Hsd17b4.
- ATP + Cholate c + CoA -> AMP + Choloyl-CoA(4-) + Diphosphate in the endoplasmic reticulum. Cholate:CoA ligase (AMP-forming) Bile acid biosynthesis EC:6.2.1.7, no gene assigned.
- ATP [endoplasmic reticulum] + H2O [endoplasmic reticulum] + 7alpha,12alpha-Dihydroxycholest-4-en-3-one [endoplasmic reticulum] -> ADP [endoplasmic reticulum] + H+ [endoplasmic reticulum] + Phosphate [endoplasmic reticulum] + 7alpha,12alpha-Dihydroxycholest-4-en-3-one [cytosol]. Active transport, no gene assigned.
- H+ + NADPH + O2 + 3alpha,7alpha-Dihydroxy-5beta-cholestane -> 5beta-cholestane-3alpha,7alpha,27-triol + H2O + NADP+ in the cytosol. RE1826, no gene assigned.
- H+ + NADPH + O2 + 3alpha,7alpha,12alpha,26-Tetrahydroxy-5beta-cholestane -> 5beta-cholestane-3alpha,7alpha,12alpha,27,27-pentaol + H2O + NADP+ in the cytosol. RE3251, no gene assigned.
- 5beta-cholestane-3alpha,7alpha,12alpha,27,27-pentaol <-> 3alpha,7alpha,12alpha-trihydroxy-5beta-cholestan-27-al + H2O in the cytosol. RE3252, no gene assigned.
- NAD+ + 3alpha,7alpha,12alpha,26-Tetrahydroxy-5beta-cholestane <-> 3alpha,7alpha,12alpha-trihydroxy-5beta-cholestan-27-al + H+ + NADH in the cytosol. RE2625, no gene assigned.
- Chenodeoxycholoyl coenzyme a + H2O -> Chenodeoxycholate + CoA + H+ in the cytosol. Palmitoyl Coenzyme A Hydrolase (EC 3.1.2.27), no gene assigned.
- Chenodeoxycholate + ATP + CoA -> AMP + Chenodeoxycholoyl coenzyme a + Diphosphate in the cytosol. Chenodeoxycholate:CoA ligase (AMP-forming) Bile acid biosynthesis EC:6.2.1.7 (EC 6.2.1.3), no gene assigned.
- Chenodeoxycholoyl coenzyme a + Taurine <-> CoA + Taurochenodeoxycholate in the cytosol. Bile Acid-CoA:Amino Acid N-Acyltransferase (EC 2.3.1.65), encoded by Baat.
- Chenodeoxycholoyl coenzyme a + Glycine <-> CoA + Chenodeoxyglycocholate in the cytosol. Glycine N-choloyltransferase EC:2.3.1.65, no gene assigned.

Subsystem: Bile acid synthesis